Automatic matches of the figure's words to Homo sapiens gene names (unchecked): PDK1, PTEN, TSC1, TSC2, GSK3B, ELF2, EIF4E

Caption: DOI: http://dx.doi.org/10.7554/eLife.11903.021
Paper: GSK3β regulates AKT-induced central nervous system axon regeneration via an eIF2Bε-dependent, mTORC1-independent pathway. Xinzheng Guo, et al. eLife. 2016;5:e11903. PMC4805534, SF7_2
Pathway figure: Schematic illustration of GSK3B/eIF2BE and mTORC1 signaling in AKT-induced CNS axon regeneration
